chlorobenzilate
Gallus gallus, Comparative Toxicogenomics Database, MeSH C004659

Interactions in context:
- chlorobenzilate inhibits the reaction [[6-fluorotestosterone co-treated with Norgestrel] binds to and results in increased activity of AR protein] (PMID 33049310)
- chlorobenzilate binds to and results in increased activity of ESR1 protein (PMID 33049310)
